# epi-isozizaene 5-monooxygenase / beta-farnesene synthase
KEGG ortholog K12645
Symbol: CYP170A
EC: 1.14.15.39, 4.2.3.47

Reactions catalysed:
trans,trans-Farnesyl diphosphate <=> beta-Farnesene + Diphosphate (R08695)
(+)-epi-Isozizaene + 2 Reduced [2Fe-2S] ferredoxin + 2 H+ + Oxygen <=> (5S)-Albaflavenol + 2 Oxidized [2Fe-2S] ferredoxin + H2O (R08851)
(5S)-Albaflavenol + 2 Reduced [2Fe-2S] ferredoxin + 2 H+ + Oxygen <=> Albaflavenone + 2 Oxidized [2Fe-2S] ferredoxin + 2 H2O (R08852)
(+)-epi-Isozizaene + 2 Reduced [2Fe-2S] ferredoxin + 2 H+ + Oxygen <=> (5R)-Albaflavenol + 2 Oxidized [2Fe-2S] ferredoxin + H2O (R08853)
(5R)-Albaflavenol + 2 Reduced [2Fe-2S] ferredoxin + 2 H+ + Oxygen <=> Albaflavenone + 2 Oxidized [2Fe-2S] ferredoxin + 2 H2O (R08854)
(+)-epi-Isozizaene + 4 Reduced [2Fe-2S] ferredoxin + 4 H+ + 2 Oxygen <=> Albaflavenone + 4 Oxidized [2Fe-2S] ferredoxin + 3 H2O (R10072)

Pathways:
Sesquiterpenoid and triterpenoid biosynthesis (map00909)
Biosynthesis of secondary metabolites (map01110)

Functional classification:
KEGG Orthology (KO) > Brite Hierarchies > Protein families: metabolism > Cytochrome P450
Enzymes > 1. Oxidoreductases > 1.14  Acting on paired donors, with incorporation or reduction of molecular oxygen > 1.14.15  With reduced iron-sulfur protein as one donor, and incorporation of one atom of oxygen into the other donor > 1.14.15.39  epi-isozizaene 5-monooxygenase
Enzymes > 4. Lyases > 4.2  Carbon-oxygen lyases > 4.2.3  Acting on phosphates > 4.2.3.47  beta-farnesene synthase
Cytochrome P450 > Cytochrome P450, bacteria type > CYP170 family

Cross-references:
COG: COG2124

References:
Zhao B et al. Biosynthesis of the sesquiterpene antibiotic albaflavenone in Streptomyces coelicolor A3(2). J Biol Chem 283:8183-9 (2008) PMID:18234666 [CYP170A1]
